Burimamide
organism not stated, Comparative Toxicogenomics Database, MeSH D002049

Interactions in context:
- Burimamide binds to and results in decreased activity of HRH3 protein (PMID 7976808)
